Alanine and Aspartate Metabolism in Escherichia coli APEC O1
Subsystem of iAPECO1_1312, a genome-scale metabolic model of Escherichia coli APEC O1. It holds 10 reactions and 13 genes.

1. Alanine racemase, EC 5.1.1.1
   L-Alanine ⇌ D-Alanine  (cytosol)
   Genes: APECO1_RS06285 or APECO1_RS23140
   Rhea 20252, 20251; KEGG R00401; MetaNetX MNXR95693

2. D-Amino acid dehydrogenase, EC 1.4.99.1
   D-Alanine + FAD + H2O → FADH2 + Ammonium + Pyruvate  (cytosol)
   Genes: APECO1_RS06280
   MetaNetX MNXR97073

3. L-alanine transaminase, EC 2.6.1.2
   2-Oxoglutarate + L-Alanine ⇌ L-Glutamate + Pyruvate  (cytosol)
   Genes: APECO1_RS12730 or APECO1_RS13415
   Rhea 19453, 19455; KEGG R00258; MetaNetX MNXR95698

4. Aspartate transaminase, EC 2.6.1.1
   2-Oxoglutarate + L-Aspartate ⇌ L-Glutamate + Oxaloacetate  (cytosol)
   Genes: APECO1_RS04750
   Rhea 21824, 21827; KEGG R00355; MetaNetX MNXR96079

5. L-asparaginase, EC 3.5.1.38, 3.5.5.4, 3.5.1.1
   L-Asparagine + H2O → L-Aspartate + Ammonium  (periplasm)
   Genes: APECO1_RS16750
   Rhea 21017, 21019; KEGG R00485; MetaNetX MNXR96056

6. Valine-pyruvate aminotransferase, EC 2.6.1.66
   3-Methyl-2-oxobutanoate + L-Alanine → Pyruvate + L-Valine  (cytosol)
   Genes: APECO1_RS20475
   Rhea 22915, 22914; KEGG R01215; MetaNetX MNXR105217

7. Asparagine synthase (glutamine-hydrolysing), EC 6.3.5.4
   L-Aspartate + ATP + L-Glutamine + H2O → AMP + L-Asparagine + L-Glutamate + H+ + Diphosphate  (cytosol)
   Genes: asnB [APECO1_RS03225]
   Rhea 12231, 12229; KEGG R00578; MetaNetX MNXR96059

8. L-asparaginase, EC 3.5.1.38, 3.5.5.4, 3.5.1.1
   L-Asparagine + H2O → L-Aspartate + Ammonium  (cytosol)
   Genes: APECO1_RS09470 or APECO1_RS04020
   Rhea 21017, 21019; KEGG R00485; MetaNetX MNXR96056

9. Asparagine synthetase, EC 6.3.1.1, 6.3.5.4
   L-Aspartate + ATP + Ammonium → AMP + L-Asparagine + H+ + Diphosphate  (cytosol)
   Genes: APECO1_RS21360
   Rhea 11372, 11375; KEGG R00483; MetaNetX MNXR96060

10. L-aspartase, EC 4.3.1.1
   L-Aspartate → Fumarate + Ammonium  (cytosol)
   Genes: APECO1_RS24090
   Rhea 16603, 16604; KEGG R00490; MetaNetX MNXR96099

Genes: APECO1_RS06285, APECO1_RS23140, APECO1_RS12730, APECO1_RS13415, APECO1_RS16750, asnB, APECO1_RS09470, APECO1_RS04020, APECO1_RS21360, APECO1_RS24090, APECO1_RS04750, APECO1_RS06280, APECO1_RS20475